Relations of Homo sapiens PASK in PhosphoSitePlus, through Pathway Commons

PASK controls phosphorylation of EEF1A1 [PMID 17595531, 19362540, 20068231, 21712546, 23186163, 24405853]; WDR5 [PMID 31072927].
PASK has its phosphorylation controlled by MTOR [PMID 19690332, 20068231, 31072927].